qvr, quiver (Drosophila melanogaster)

Lipid-related gene in the LIPID MAPS Proteome Database (LMP009137). Gene ID 2768718. UniProt B5A5T4.

Synonyms: anon-WO02059370.1; BcDNA:GH06755; CG30032; CG33472; Dmel\CG33472; sss
Map Location: 47F13-47F13
Disruption Phenotype: Both daytime and nighttime sleep are severely reduced in both males and females. A small percentage of flies (around 9%) do not sleep at all. A moderate reduction has minimal effects on baseline sleep but markedly reduces the amount of recovery sleep after sleep deprivation. Mutants have impaired Sh-dependent K(+) current. {ECO:0000269 PubMed:18635795}.
Function: Required for homeostatic regulation of sleep under normal conditions and after sleep deprivation. Important regulator of the Sh K(+) channel, acting as a signaling molecule that connects sleep drive to lowered membrane excitability, possibly by enhancing K(+) channel activity and thus reducing neuronal excitability. {ECO:0000269 PubMed:18635795}.
Ptm: N-glycosylated. {ECO:0000269 PubMed:18635795}.
Similarity: Belongs to the quiver family. {ECO:0000305}.
Subcellular Location: Cell membrane; Lipid-anchor, GPI-anchor.
Tissue Specificity: Enriched in brain and head. {ECO:0000269 PubMed:18635795}.
GO function: GPI anchor binding (IDA)
GO process: negative regulation of membrane potential (IGI); positive regulation of circadian sleep/wake cycle, sleep (IMP); regulation of circadian sleep/wake cycle, sleep (IMP); regulation of synaptic transmission, cholinergic (IMP); sleep (IGI)
GO component: anchored component of membrane (IEA); external side of plasma membrane (IDA); plasma membrane (IDA)